Thimerosal
organism not stated, Comparative Toxicogenomics Database, MeSH D013849

Thimerosal affects the localization of protein:
- AIFM1, BAX (PMID 16273274)

Thimerosal results in increased activity of protein:
- CASP3, CASP9 (PMID 16273274)
